# Seletracetam (USAN/INN)
KEGG drug D05817

[Properties]
* Formula: C10H14F2N2O2
* Exact mass: 232.1023
* Mol weight: 232.23

[Efficacy]
* Anticonvulsant, Antiepileptic, Synaptic vesicle modulator

[Targets]
* SV2A

[Pathways of the targets]
* ECM-receptor interaction (hsa04512)

[Class]
* Neuropsychiatric agent
* DG03199  Antiepileptic agent
* DG02038  Piracetam antiepileptic

[Classification]
* Drug groups > Neuropsychiatric agent > DG03199  Antiepileptic agent > DG02038  Piracetam antiepileptic
* Target-based classification of drugs > Transporters > Major facilitator superfamily > VNT family > SV2A

[Comment]
* Piracetam derivative
* Treatment of epilepsy, hyperkinetic movement disorders

[Cross-references]
* CAS: 357336-74-4
* PubChem: 47207478
* ChEBI: 188602
* LigandBox: D05817
